Pathway figure: Lipid mediators and HIF1A signaling in hypoxic prostate cancer (PCa) cells
Paper: Aberrant Lipid Metabolism Promotes Prostate Cancer: Role in Cell Survival under Hypoxia and Extracellular Vesicles Biogenesis. Gagan Deep, et al. Int J Mol Sci. 2016 Jul;17(7):1061. PMC4964437, F2
Possible Homo sapiens genes, matched automatically to the figure's text: SPHK1, MT-CO2, SRC, GSK3B

Caption: Proposed positive feed-back loop of lipid mediators and HIF1α signaling in hypoxic prostate cancer (PCa) cells. Hypoxic environments induce the activation of lipid enzymes (COX2, LOX, and SPHK1) that generate bioactive lipid molecules that regulate signaling cascades, ultimately activating HIF1α and generating a positive feedback loop that sustains growth in a hypoxic environment. COX2: Cyclooxygenase 2, 12-LOX: 12-Lipoxygenase, SPHK1: Sphingosine kinase 1, PGE2: Prostaglandin E2, HETE: Hydroxyeicosatetraenoic acid, S1P: Sphingosine-1-phosphate, EP receptor: Prostaglandin E receptor; black arrows show increase, blue arrows show the sequential pathway.
